2-mercaptomethyl-3-guanidinoethylthiopropionic acid
Homo sapiens, Comparative Toxicogenomics Database, MeSH C029729

Interactions in context:
- 2-mercaptomethyl-3-guanidinoethylthiopropionic acid inhibits the reaction [[PRL co-treated with furylacryloylalanylarginine co-treated with Testosterone] results in increased abundance of Nitric Oxide] (PMID 21688280)
